Compound: Penicillin X
KEGG compound C17404

[Properties]
  Formula: C16H18N2O5S
  Exact mass: 350.0936
  Mol weight: 350.3895

[Cross-references]
  CAS: 525-91-7
  PubChem: 96023757
  ChEBI: 81065
  NIKKAJI: J13.969F
